MNXR181728: aldehyde dehydrogenase [NAD(P)+]

Reaction: NADH + Docosa-2,4,6,8,10-pentaenoic acid = docosanal + NAD(+) + H2O
Not balanced or not checked.
Compounds:
- NADH (MNXM10; chebi:57945), C21H27N7O14P2, charge -2, SMILES NC(=O)C1=CN([C@@H]2O[C@H](COP(=O)([O-])OP(=O)([O-])OC[C@H]3O[C@@H](N4C=NC5=C4N=CN=C5N)[C@H](O)[C@@H]3O)[C@@H](O)[C@H]2O)C=CC1
- Docosa-2,4,6,8,10-pentaenoic acid (MNXM51429; chebi:231216), C22H34O2, charge 0, SMILES CCCCCCCCCCC/C=C/C=C/C=C/C=C/C=C/C(=O)O
- docosanal (MNXM17381; metacycM:CPD-7879), C22H44O, charge 0, SMILES CCCCCCCCCCCCCCCCCCCCCC=O
- NAD(+) (MNXM8; chebi:57540), C21H26N7O14P2, charge -1, SMILES NC(=O)C1=CC=C[N+]([C@@H]2O[C@H](COP(=O)([O-])OP(=O)([O-])OC[C@H]3O[C@@H](N4C=NC5=C4N=CN=C5N)[C@H](O)[C@@H]3O)[C@@H](O)[C@H]2O)=C1
- H2O (WATER; mnx:WATER), H2O, charge 0, SMILES [H]O[H]
EC numbers: 1.2.1.5 (aldehyde dehydrogenase [NAD(P)(+)])

The same reaction in each source database:
- ModelSEED rxn36411 (aldehyde dehydrogenase [NAD(P)+]; ALDEHYDE-DEHYDROGENASE-NADORNOP+-RXN.c.metaexp.CPD-10282_CPD-7879_NAD_NADH; ALDH; aldehyde:NAD(P)+ oxidoreductase): H2O + NAD + docosanal = NADH + 12 H+ + (2E,4E,6E,8E,10E)-docosapentaenoic acid
